Organism: Homo sapiens
General function: Involved in G-protein coupled receptor protein signaling pathway
Domains: 7tm_1 (PF00001)

Associated metabolites:
LysoPA(0:0/16:0); LysoPA(0:0/18:0); LysoPA(0:0/18:1(9Z)); LysoPA(0:0/18:2(9Z,12Z)); LysoPA(16:0/0:0); LysoPA(18:0/0:0); LysoPA(18:1(9Z)/0:0); LysoPA(18:2(9Z,12Z)/0:0); LysoPA(O-18:0/0:0); LysoPA(P-16:0/0:0)

Gene Ontology:
Component: cell part; membrane part; intrinsic to membrane; integral to membrane
Process: signaling; signaling pathway; cell surface receptor linked signaling pathway; g-protein coupled receptor protein signaling pathway

Protein: High-affinity lysophosphatidic acid receptor homolog (UniProt O43898, HMDBP10981)